EC 6.4.1.8: acetophenone carboxylase (BRENDA)
KEGG pathways: Microbial metabolism in diverse environments
MetaCyc pathways: ethylbenzene degradation (anaerobic)

Protein:
- Aromatoleum aromaticum, Aromatoleum aromaticum EbN1 [Kuhner 2005, Jobst 2010]
- apc1 (Q5P5G2), apc2 (Q5P5G3), apc3 (Q5P5G4), apc4 (Q5P5G5), apc5 (Q5P5G6) (Q5P5G2 i.e. alpha-subunit, Q5P5G3 i.e. beta-subunit, Q5P5G4 i.e. gamma-subunit, Q5P5G5 i.e. delta-subunit, Q5P5G6 i.e. epsilon-subunit); Aromatoleum aromaticum, Aromatoleum aromaticum EbN1 [Muhr 2016, Weidenweber 2017]

Natural substrates and products:
- 2 ATP + acetophenone + HCO3- + H2O + H+ -> 2 ADP + 2 phosphate + 3-oxo-3-phenylpropanoate (anaerobic ethylbenzene metabolism in the betaproteobacterium Aromatoleum aromaticum is initiated by anaerobic oxidation to acetophenone via (S)-1-phenylethanol. The subsequent carboxylation of acetophenone to benzoylacetate is catalyzed by an acetophenone-induced enzyme); Aromatoleum aromaticum, Aromatoleum aromaticum EbN1 [Jobst 2010]

Substrates and products:
- no activity with acetone, butanone, 4-hydroxy-acetophenone or 4-amino-acetophenone; Aromatoleum aromaticum, Aromatoleum aromaticum EbN1 [Jobst 2010]
- 2 ATP + 4-acetylpyridine + HCO3- + H2O + H+ -> 2 ADP + 2 phosphate + 2-oxo-3-(pyridin-4-yl)propanoate (22% of the activity with acetophenone); Aromatoleum aromaticum, Aromatoleum aromaticum EbN1 [Jobst 2010]
- 2 ATP + acetophenone + HCO3- + H2O + H+ -> 2 ADP + 2 phosphate + 3-oxo-3-phenylpropanoate; Aromatoleum aromaticum, Aromatoleum aromaticum EbN1 [Kuhner 2005]
- 2 ATP + acetophenone + HCO3- + H2O + H+ -> 2 ADP + 2 phosphate + 3-oxo-3-phenylpropanoate (the enzyme shows uncoupled ATPase activity with either bicarbonate or acetophenone in the absence of the second substrate. These observations indicate that both substrates may be phosphorylated. Purified enzyme shows no activity with GTP, CTP, UTP or ITP); Aromatoleum aromaticum, Aromatoleum aromaticum EbN1 [Jobst 2010]
- 2 ATP + propiophenone + HCO3- + H2O + H+ -> 2 ADP + 2 phosphate + 4-oxo-4-phenylbutanoate (108% of the activity with acetophenone); Aromatoleum aromaticum, Aromatoleum aromaticum EbN1 [Jobst 2010]

Metals and ions:
- K+ (20 mM, required for optimal activity); Aromatoleum aromaticum [Jobst 2010]
- Mg2+ (the enzyme is dependent on the presence of Mg2+ or Mn2+); Aromatoleum aromaticum [Jobst 2010]
- Mn2+ (the enzyme is dependent on the presence of Mg2+ or Mn2+); Aromatoleum aromaticum [Jobst 2010]
- NH4+ (40 mM, required for optimal activity); Aromatoleum aromaticum [Jobst 2010]
- Zn2+ (the enzyme contains 1 Zn2+ ion per alphabetagammadelta core complex. In spite of the presence of Zn in the enzyme, it is strongly inhibited by Zn2+ ions); Aromatoleum aromaticum [Jobst 2010]

Inhibitors (-):
- acetophenone carboxylation activity in cell extracts is not sensitive to avidin, indicating that the enzyme is independent of biotin; Aromatoleum aromaticum [Jobst 2010]
- beta,gamma-Imido-ATP (2 mM, complete inhibition of acetophenone carboxylase activity, non-competitive inhibition); Aromatoleum aromaticum [Jobst 2010]
- Carbamoyl phosphate (2 mM: 50% inhibition of ATPase activity. 8 mM: 50% inhibition of carboxylating activity); Aromatoleum aromaticum [Jobst 2010]
- Mg2+ (20 mM: 50% inhibition); Aromatoleum aromaticum [Jobst 2010]
- Mn2+ (10 mM: 50% inhibition); Aromatoleum aromaticum [Jobst 2010]
- Ni2+ (1 mM: 50% inhibition of ATPase activity. 2.5 mM: 50% inhibition of carboxylation activity); Aromatoleum aromaticum [Jobst 2010]
- Zn2+ (the enzyme contains 1 Zn2+ ion per alphabetagammadelta core complex. In spite of the presence of Zn in the enzyme, it is strongly inhibited by Zn2+ ions. 0.2 mM ZnCl2: 50% inhibition of ATPase activity and carboxylation activity); Aromatoleum aromaticum [Jobst 2010]

KM:
- 0.033 mM for acetophenone (pH 6.5, 30°C); Aromatoleum aromaticum [Jobst 2010]
- 0.5 mM for ATP (pH 6.5, 30°C); Aromatoleum aromaticum [Jobst 2010]
- 0.54 mM for HCO3- (pH 6.5, 30°C); Aromatoleum aromaticum [Jobst 2010]

Specific activity:
- 0.051 µmol/min/mg (pH 6.5, 30°C); Aromatoleum aromaticum [Jobst 2010]

Expression:
- up-regulated (acetophenone carboxylase is formed in ethylbenzene- and toluene-adapted cells); Aromatoleum aromaticum [Kuhner 2005]
- up-regulated (expression of alpha-subunit is proportional to the applied acetophenone concentrations); Aromatoleum aromaticum [Muhr 2016]
- up-regulated (the enzyme is synthesized at high levels in cells grown on ethylbenzene or acetophenone, but not in cells grown on benzoate); Aromatoleum aromaticum [Jobst 2010]

Subunits:
- pentamer (1 * 70000 (alpha) + 1 * 15000 (beta) + 1 * 87000 (gamma) + 1 * 75000 (delta) + 1 * 34000 (epsilon), the genes (apcABCDE) of the five subunits form an apparent operon); Aromatoleum aromaticum [Jobst 2010]

Molecular weight:
- 15000 Da (1 * 70000 (alpha) + 1 * 15000 (beta) + 1 * 87000 (gamma) + 1 * 75000 (delta) + 1 * 34000 (epsilon), the genes (apcABCDE) of the five subunits form an apparent operon); Aromatoleum aromaticum [Jobst 2010]
- 34000 Da (1 * 70000 (alpha) + 1 * 15000 (beta) + 1 * 87000 (gamma) + 1 * 75000 (delta) + 1 * 34000 (epsilon), the genes (apcABCDE) of the five subunits form an apparent operon); Aromatoleum aromaticum [Jobst 2010]
- 40000 Da (apcE gene product, gel filtration); Aromatoleum aromaticum [Jobst 2010]
- 485000 Da (apcABCD gene products, gel filtration); Aromatoleum aromaticum [Jobst 2010]
- 70000 Da (1 * 70000 (alpha) + 1 * 15000 (beta) + 1 * 87000 (gamma) + 1 * 75000 (delta) + 1 * 34000 (epsilon), the genes (apcABCDE) of the five subunits form an apparent operon); Aromatoleum aromaticum [Jobst 2010]
- 75000 Da (1 * 70000 (alpha) + 1 * 15000 (beta) + 1 * 87000 (gamma) + 1 * 75000 (delta) + 1 * 34000 (epsilon), the genes (apcABCDE) of the five subunits form an apparent operon); Aromatoleum aromaticum [Jobst 2010]
- 87000 Da (1 * 70000 (alpha) + 1 * 15000 (beta) + 1 * 87000 (gamma) + 1 * 75000 (delta) + 1 * 34000 (epsilon), the genes (apcABCDE) of the five subunits form an apparent operon); Aromatoleum aromaticum [Jobst 2010]

pH optimum:
- 6.5; Aromatoleum aromaticum [Jobst 2010]

Temperature optimum:
- 30 °C (assay at); Aromatoleum aromaticum [Jobst 2010]

Crystal structure:
- structure of the Apc(alphaalpha'betagamma)2 core complex, to 3.0 A resolution. Subunit Apcbeta contains a domain fold composed of two beta-sheets in a barrel-like arrangement running into a bundle of eight short polyproline (type II)-like helical segments. Apcalpha and Apcalpha' possess ATP-binding modules of the ASKHA superfamily and presumably operate as ATP-dependent kinases for acetophenone and bicarbonate, respectively; Aromatoleum aromaticum [Weidenweber 2017]

Cloning:
- heterologous expression of the apcEC-His6 subunit in Escherichia coli; Aromatoleum aromaticum [Jobst 2010]

Purification:
- during purification, acetophenone carboxylase dissociates into inactive subcomplexes consisting of the 70-, 15-, 87-, and 75-kDa subunits (apcABCD gene products) and the 34-kDa subunit (apcE gene product), respectively. Acetophenone carboxylase activity is restored by mixing the purified subcomplexes; Aromatoleum aromaticum [Jobst 2010]

Application:
- analysis (construction of a reporter strain by inserting a gene fusion of apcA, the first gene of the apc-bal operon, with the gene for the fluorescent protein mCherry into the chromosome. mCherry production is proportional to the applied acetophenone concentrations. The reporter strain allows quantification of acetophenone within a concentration range of 50 microM (detection limit) to 250 microM after 12 and 24 h. Production of the Apc-mCherry fusion protein in the reporter strain is highly specific and responds to acetophenone and both enantiomers of 1-phenylethanol); Aromatoleum aromaticum [Muhr 2016]

Names used:
- Apc1 (alpha-subunit); Aromatoleum aromaticum [Muhr 2016]
- APC2 (beta-subunit); Aromatoleum aromaticum [Muhr 2016]
- Apc3 (gamma-subunit); Aromatoleum aromaticum [Muhr 2016]
- Apc4 (delta-subunit); Aromatoleum aromaticum [Muhr 2016]
- Apc5 (epsilon-subunit); Aromatoleum aromaticum [Muhr 2016]
- Apcalpha; Aromatoleum aromaticum [Weidenweber 2017]
- Apcbeta; Aromatoleum aromaticum [Weidenweber 2017]
- Apcgamma; Aromatoleum aromaticum [Weidenweber 2017]

References:
[Kuhner 2005] Kuhner, S.; Wohlbrand, L.; Fritz, I.; Wruck, W.; Hultschig, C.; Hufnagel, P.; Kube, M.; Reinhardt, R.; Rabus, R. Substrate-dependent regulation of anaerobic degradation pathways for toluene and ethylbenzene in a denitrifying bacterium, strain EbN1 (2005), J. Bacteriol., 187, 1493-1503.
[Jobst 2010] Jobst, B.; Schühle, K.; Linne, U.; Heider, J. ATP-dependent carboxylation of acetophenone by a novel type of carboxylase (2010), J. Bacteriol., 192, 1387-1394.
[Muhr 2016] Muhr, E.; Leicht, O.; Sierra, S.; Thanbichler, M.; Heider, J. A fluorescent bioreporter for acetophenone and 1-phenylethanol derived from a specifically induced catabolic operon (2016), Front. Microbiol., 6, 1561 .
[Weidenweber 2017] Weidenweber, S.; Schuehle, K.; Demmer, U.; Warkentin, E.; Ermler, U.; Heider, J. Structure of the acetophenone carboxylase core complex prototype of a new class of ATP-dependent carboxylases/hydrolases (2017), Sci. Rep., 7, 39674 .